GBA2: innate immunity interactions
Curated in InnateDB. Organism: Homo sapiens.

APP interacts with GBA2 (physical association). protein array, PMID 21832049
EGR1 interacts with GBA2 (physical association; GBA2 dna). chromatin immunoprecipitation assay, prostate cancer cell line, PMID 19032775
ELANE interacts with GBA2 (physical association). two hybrid, PMID 19506020